Reaction: UDP-N-acetyl-D-mannosamine (2NAc(CH3C=NH)) acid = UDP-N-acetyl-D-mannosamine (2NAc3N) acid
Not balanced or not checked.
Compounds:
- UDP-N-acetyl-D-mannosamine (2NAc(CH3C=NH)) acid (MNXM13222; seedM:cpd17093)
- UDP-N-acetyl-D-mannosamine (2NAc3N) acid (MNXM9208; seedM:cpd17094)

The same reaction in each source database:
- ModelSEED: UDP-N-acetyl-D-mannosamine (2NAc3N) acid = UDP-N-acetyl-D-mannosamine (2NAc(CH3C=NH)) acid

Names: UDP-N-acetyl-mannosamine (2NAc3N) acid (CH3C=NH) addase; UACMAN*s

Source identifiers: ModelSEED rxn13926
MetaNetX MNXR137834
